MNXR198467: reaction in the MetaNetX namespace

Reaction: (4S)-2,3-dehydroleucocyanidin = cyanidin + H2O
Mass and charge balanced.
Compounds:
- (4S)-2,3-dehydroleucocyanidin (MNXM1370059; chebi:138948), C15H11O7, charge -1, SMILES [O-]C1=C(C2=CC(O)=C(O)C=C2)OC2=CC(O)=CC(O)=C2[C@@H]1O
- cyanidin (MNXM1372542; chebi:71682), C15H9O6, charge -1, SMILES [O-]C1=CC(O)=CC2=[O+]C(C3=CC(O)=C(O)C=C3)=C([O-])C=C12
- H2O (WATER; mnx:WATER), H2O, charge 0, SMILES [H]O[H]

The same reaction in each source database:
- MetaCyc RXN-18353: (4S)-2,3-dehydro-leucocyanidin => cyanidin + H2O + H+
